Candidate Homo sapiens genes, from OCR of the figure and alias matching: EGF, SHH, IGF1, GSK3B, PTEN, PDK1

Caption: The PI3k signaling pathway is illustrated in a schematic form within the context of the pathophysiology of cancer. The tyrosine kinase receptor is activated in response to stimulation from EGF, shh, IGF-1, insulin, and CAM. As a direct consequence of this, PI3k was turned on, which caused PIP2 to be converted into PIP3. Following this step, Akt is phosphorylated and activated. This activation is led by PIP3, mTORC2, PDK1, and PI3K. As a result, Akt promotes cell proliferation by activating CREB while inhibiting p27. Through its impact on mTORC1 and the pathways that are downstream from it, Akt is able to decrease 4EBP1 and P70 gene expression while simultaneously enhancing the activity of essential cellular processes. In addition, since FOXO is phosphorylated, it is stopped from getting into the nucleus. As a consequence of this mechanism, p27 and p21 gene expression is constrained []. The AKT pathway is an essential signaling system that is involved in cell survival, growth, and proliferation. It is often mis regulated in cancer cells due to its importance in these processes. Polyphenols have the potential to affect the AKT pathway by either suppressing the activity of certain proteins in the pathway or activating those proteins. For instance, research has revealed that some polyphenols may suppress the activity of PDK, which is an upstream regulator of the protein kinase AKT. When PDK is inhibited, its activity is prevented, which in turn leads to a reduction in both the survival and proliferation of cells [, , ]. Cisplatin, for instance, has been shown to activate the AKT pathway in certain cancer cells, which results in improved cell survival as well as resistance to chemotherapy. Cisplatin has also been shown to have the ability to block the activity of the tumor suppressor PTEN, which functions to negatively regulate the AKT pathway. Because of this, there is a potential for enhanced AKT activation as well as cell survival [,].
Paper: Pomegranate-specific natural compounds as onco-preventive and onco-therapeutic compounds: Comparison with conventional drugs acting on the same molecular mechanisms. Md Mominur Rahman, et al. Heliyon. 2023 Jul;9(7):e18090. PMC10372646, F1
Pathway figure: Pomegranate-specific natural compounds as onco-preventive and onco-therapeutic compounds: Comparison with conventional drugs acting on the same molecular mechanisms
